Immunotoxins
Rattus norvegicus, Comparative Toxicogenomics Database, MeSH D000922

Interactions in context:
- Immunotoxins binds to and results in decreased activity of FGFR1 protein (PMID 32866523)

Effects on cell and tissue processes:
- Immunotoxins results in decreased calcium ion homeostasis, in Serum (PMID 32866523)
- Immunotoxins results in decreased calcium ion homeostasis, in Urine (PMID 32866523)
- [Immunotoxins results in decreased calcium ion homeostasis] which results in increased abundance of Calcium, in Serum (PMID 32866523)
- [Immunotoxins results in decreased calcium ion homeostasis] which results in increased abundance of Calcium, in Urine (PMID 32866523)
- Immunotoxins results in decreased phosphate ion homeostasis, in Serum (PMID 32866523)
- [Immunotoxins results in decreased phosphate ion homeostasis] which results in increased abundance of Phosphates, in Serum (PMID 32866523)
- Immunotoxins results in increased pilomotor reflex, in Animal Fur (PMID 32866523)
- Immunotoxins results in increased positive regulation of cell population proliferation, in Liver (PMID 32866523)
- Immunotoxins results in increased positive regulation of macrophage activation, in Liver, Kupffer Cells (PMID 32866523)
